# Retinitis punctata albescens (disorder)
Organism: Homo sapiens
Source: DisGeNet, disease

Members (4):
- PRPH2, RDH5, RHO, RLBP1